Insulin signaling pathway
Revealing Alteration in the Hepatic Glucose Metabolism of Genetically Improved Carp, Jayanti Rohu Labeo rohita Fed a High Carbohydrate Diet Using Transcriptome Sequencing. Kiran D. Rasal, et al. Int J Mol Sci. 2020 Nov;21(21):8180. PMC7662834, F7

Insulin signaling pathway. Key components of pathways are depicted, red indicates down-regulation, green indicates up-regulation and black indicates neutral regulation of key genes/enzymes.

Possible Homo sapiens genes, matched automatically to the figure's text: INS, INSR, TSC2, TSC1, RHEB, BAD
